OR1L1 (olfactory receptor, family 1, subfamily L, member 1)
Signalling relations curated in SPIKE. Organism: Homo sapiens.

- Member of: Olfactory receptors-F1 (family)